MNXR136145: Heme D synthase

Reaction: 3 O2 + Heme = cis heme d
Not balanced or not checked.

The same reaction in each source database:
- ModelSEED rxn10002 (Heme D synthase): 3 O2 + Heme = 2 H+ + Heme D
